Pathway: L-threonine biosynthesis
Organism: Histophilus somni (strain 2336) (Haemophilus somnus)

Class: Amino-acid biosynthesis

Sub-pathway: L-threonine from L-aspartate
Step 4 of 5: Homoserine kinase, gene thrB (HSM_0350), UniProt B0UWP6, EC 2.7.1.39
  L-homoserine + ATP = O-phospho-L-homoserine + ADP + H(+) [RHEA:13985]
  Location: Cytoplasm
  Function: Catalyzes the ATP-dependent phosphorylation of L-homoserine to L-homoserine phosphate.
  Evidence for the pathway: by sequence model
